CLPX
Organism: Homo sapiens
Identifier: O76031
Protein name: ATP-dependent clpX-like chaperone, mitochondrial

Regulation collected from pathway and interaction resources:
- FOXP3 (Forkhead box protein P3) regulates transcription of CLPX [HTRIdb; PMID 20554955]
- Binding partners, no direction known: CLPP [BioGRID, HINT, HPRD; PMID 11923310, 16115876, 27389535]

Intercellular roles and location: intracellular